Olfr1351 (MGI:MGI:3031185)
Organism: Mus musculus
Type: Gene Ontology causal activity model

Annotated activities:
- Or7a35 acts causally upstream of or within sensory perception of smell [PMID 14611657]
- Or7a35 acts causally upstream of or within G protein-coupled receptor signaling pathway [PMID 14611657]
- Or7a35 has olfactory receptor activity [PMID 14611657]
Other statements:
- Or7a35 (located in membrane) [PMID 14611657]